MNXR102241: 3-oxo-5,6-dehydrosuberyl-CoA thiolase

Reaction: acetyl-CoA + 2,3-dehydroadipyl-CoA = CoA + 3-oxo-5,6-didehydrosuberyl-CoA
Not balanced or not checked.
EC numbers: 2.3.1.223 (3-oxo-5,6-didehydrosuberyl-CoA thiolase)

The same reaction in each source database:
- BiGG OXDHCOAT (3-oxo-5,6-dehydrosuberyl-CoA thiolase): 2,3-dehydroadipyl-CoA + Acetyl-CoA = 3-oxo-5,6-dehydrosuberyl-CoA + Coenzyme A
